MNXR114399: 2-iminopropanoate aminohydrolase

Reaction: pyruvate (MNXM23) + NH4(+) (MNXM729302) = 2-iminopropanoate (MNXM734498) + H2O (WATER)
Mass and charge balanced.
Compounds:
- pyruvate (MNXM23; chebi:15361), C3H3O3, charge -1, SMILES CC(=O)C(=O)[O-]
- NH4(+) (MNXM729302; chebi:28938), H4N, charge 1, SMILES [H][N+]([H])([H])[H]
- 2-iminopropanoate (MNXM734498; chebi:44400), C3H5NO2, charge 0, SMILES CC(=[NH2+])C(=O)[O-]
- H2O (WATER; mnx:WATER), H2O, charge 0, SMILES [H]O[H]
EC numbers: 3.5.99.10 (2-iminobutanoate/2-iminopropanoate deaminase); 4.1.99.1 (tryptophanase); 4.1.99.2 (tyrosine phenol-lyase); 4.3.1.17 (L-serine ammonia-lyase)

The same reaction in each source database:
- KEGG R11099 (2-iminopropanoate aminohydrolase): 2-Iminopropanoate + H2O <=> Pyruvate + Ammonia
- MetaCyc RXN-15127: 2-iminopropanoate + H2O => pyruvate + ammonium
- Rhea 40671: 2-iminopropanoate + H2O = pyruvate + NH4(+)
- ModelSEED rxn44493: H2O + 2-iminopropanoate = NH3 + Pyruvate
